EHMT2
Organism: Homo sapiens

Complexes listed under this subunit:
1. DNMT1-EHMT2 complex: DNMT1, EHMT2 [CORUM, Compleat; PMID 17085482]
2. EHMT2 x4 [PDB; PDB:3k5k, PDB:9klc, PDB:8z7c, PDB:8z7d, PDB:3rjw, PDB:7xua, PDB:7xuc, PDB:5vsc]